Cross-talk between Nrf2 and other proteins
The emerging role of the Nrf2–Keap1 signaling pathway in cancer. Melba C. Jaramillo, et al. Genes Dev. 2013 Oct 15;27(20):2179-2191. PMC3814639, F3

Cross-talk between Nrf2 and other proteins. The substrate adaptor sequestosome 1 protein (p62) modulates the Nrf2–Keap1 signaling pathway by directly interacting with Keap1. p62 sequesters Keap1 in autophagosomes, which results in a decrease in Nrf2 ubiquitination, an increase in Nrf2 stability, and activation of Nrf2 target genes. Nrf2 is stabilized in response to p21 up-regulation. p21 associates with the DLG motif on Nrf2, thereby disrupting the ability of Keap1 to properly bind and ubiquitinate Nrf2. DPP3 binds to Keap1, inhibits Nrf2 ubiquitination, and drives Nrf2-dependent transcription in cancer cells. (E) ETGE; (S) STGE; (D) DLG.

Candidate Homo sapiens genes, from OCR of the figure and alias matching: KEAP1, MAF, DPP3, CUL3, RBX1
Candidate Mus musculus genes, from OCR of the figure and alias matching: Keap1, Maf, 106821731, Dpp3, Cul3, Rbx1
